Pathway figure: Association of Gut Microbiota and Treg Dysfunction in Autoimmune Diseases
Paper: The Association of Gut Microbiota and Treg Dysfunction in Autoimmune Diseases. Yuying Liu, et al. Adv Exp Med Biol. ;1278:191-203. PMC9290759, F2
Candidate Homo sapiens genes, from OCR of the figure and alias matching: MT-CO2, AHR, TLR2

Caption: Different mechanisms of Treg induction by probiotics to reduce inflammation. (1) Probiotics metabolize the dietary fibers such as resistant starch, inulin, FOS, β-GOS to release SCFAs: acetate, butyrate and propionate. These SCFAs activate the GPR43 and GPR109A: on intestinal epithelial cells to inhibit the NF-κB pathway to reduce inflammation; on DCs to generate tDCs producing TGFβ, IL-10, and RA; and on Treg cells. This interaction of SCFAs and GPCRs results into induction and expansion of Tregs capable of suppressing the inflammatory state. GPR43 is activated by all three SCFAs; however, GPR109A is activated only by butyrate. SCFA induction also involves inhibition of HDACs which in turn increases the production and suppressive function of FoxP3+Tregs by promoting the acetylation of Foxp3 protein. In addition, SCFAs modulate the production of PGE2 and COX2 (butyrate in particular), promoting expansion of pre-existing Tregs. (2) Microbial tryptophan metabolites including IAA, IAId, IA, and ILA interact with the AHR on DCs to generate tDCs and AHR on T cells to promote Treg function and/or produce anti-inflammatory IL-22. (3) Probiotic Lactobacillus reuteri DSM 17938-mediated production of adenosine and its metabolite inosine, by serving as an A2A agonist, inhibits TH1/TH2/TH17 cells and promotes Treg-mediated immunoregulation. (4) Probiotics interact with TLR2 expressed on intestinal epithelial cells and immune cells to induce tDCs and subsequently to induce Tregs (Illustration by Yuying Liu). Treg regulatory T cell, FOS fructooligosaccharides, GOS galactooligosaccharide, SCFA short-chain fatty acid, NF-κB nuclear factor kappa-light-chain-enhancer of activated B cells, DCs dendritic cells, tDCs tolerogenic dendritic cells, GPR43 and GPR109A G-protein-coupled receptors (GPCRs), TGFβ transforming growth factor beta, IL interleukin, RA retinoic acid, HDACs histone deacetylases, PGE2 prostaglandin E2, COX-2 cyclooxygenase-2, IAA indoleacetic acid, IAId indolealdehyde, IA indoleacrylic acid, ILA indolelactic acid, AHR aryl hydrocarbon receptor, A2A adenosine receptor 2A, THcell T helper cell, TLR2 toll-like receptor 2, CNT concentrative nucleoside transporters, ENT equilibrative nucleoside transporters
